# ZNF1 regulon

Organism: Saccharomyces cerevisiae S288c
Source: YEASTRACT+
Targets: 91 genes: 5 with DNA binding evidence, 86 with expression evidence, 0 with both
Sign: positive means that the factor raises the gene's expression

ChIP (direct evidence; Pougach 2014, PMID 25204769). Strain S288c. Condition: palatinose. Genes bound (5):
ZNF1, IMA1, YHR210C, REE1, IMA5

RT-PCR - wt vs. TF mutant (indirect evidence; Dzanaeva 2021, PMID 34170419). Strain CMB.GS010. Condition: YNB medium supplemented with 40 g/L xylose, 30.C, 100 rpm, for 36h. Genes positively regulated (1):
ICL1

Microarray analysis - WT vs TF Deletion (indirect evidence; Reimand 2010, PMID 20385592). Strain BY4741; S288C; R1158. Condition: Standard YPD conditions Dataset ewxtracted from The Longhorn Array Database (LAD). Transcription factor gene deletion. Genes negatively regulated (42):
PHO5, VAM6, BSC1, EBS1, YDR222W, OMS1, CAB1, HSP12, OLE1, TPO2, YGR139W, YGR151C, NRE1, GPX1, YKR032W, FRE8, TIS11, YLR297W, YAP1, SPO20, MSS1, RCH1, ARG80, YPK2, NDE1,
YMR181C, YNL338W, YGP1, AQR1, ARE2, HPF1, PFK27, IZH4, ATG34, FRE3, FRE5, CIP1, YAR030C, YRO2, ECM2, NET1, LOH1

Microarray analysis - WT vs TF Deletion (indirect evidence; Reimand 2010, PMID 20385592). Strain BY4741; S288C; R1158. Condition: Standard YPD conditions Dataset ewxtracted from The Longhorn Array Database (LAD). Transcription factor gene deletion. Genes positively regulated (43):
OPY1, CKS1, GPX2, YPT10, TSC10, PCL2, GCV1, DXO1, SMB1, VHR2, ERJ5, MLC1, TIM21, RTS3, ARG4, CRP1, OYE2, RPN10, YIL001W, ASF1, BAT2, VMA5, MET14, HIF1, MLO50,
ICT1, TOS4, LSM3, OGG1, YOX1, ECM5, PCL1, RHO5, YNL089C, WHI2, CDC21, UFE1, WTM2, SCP1, SVS1, PHO85, SWI1, ADE1

Systematic name: YFL052W
Product: DNA-binding domain containing protein
